2 a 1-acylglycerol = a 1,2-diacylglycerol + glycerol
Rhea reaction RHEA:44432

Participants:
- 2 x a 1-acylglycerol [1-monoglyceride]: CHEBI:35759; formula C4H7O4R, charge 0; SMILES *C(=O)OCC(O)CO
- a 1,2-diacylglycerol [1,2-diglyceride]: CHEBI:49172; formula C5H6O5R2, charge 0; SMILES [1*]C(=O)OCC(CO)OC([2*])=O
- glycerol: CHEBI:17754; formula C3H8O3, charge 0; SMILES OCC(O)CO
Reaction SMILES (left to right): *C(=O)OCC(O)CO.*C(=O)OCC(O)CO>>[1*]C(=O)OCC(CO)OC([2*])=O.OCC(O)CO
Status: approved, chemically balanced.
General form of 2 reaction(s):
- 2 1-(9Z-octadecenoyl)-glycerol = 1,2-di-(9Z-octadecenoyl)-glycerol + glycerol (RHEA:38323)
- 2 a 1-acyl-sn-glycerol = glycerol + a 1,2-diacyl-sn-glycerol (RHEA:39851)

Enzymes curated in Swiss-Prot (7 proteins, 4 organisms):
- Homo sapiens (Human): PNPLA4, Patatin-like phospholipase domain-containing protein 4 (P41247; physiological direction left-to-right; experimental; PMID:15364929); PNPLA2, Patatin-like phospholipase domain-containing protein 2 (Q96AD5; physiological direction left-to-right; experimental; PMID:15364929); PNPLA3, 1-acylglycerol-3-phosphate O-acyltransferase PNPLA3 (Q9NST1; experimental; PMID:15364929)
- Bos taurus (Bovine): PNPLA2, Patatin-like phospholipase domain-containing protein 2 (Q2KI18; physiological direction left-to-right; by similarity)
- Mus musculus (Mouse): Pnpla2, Patatin-like phospholipase domain-containing protein 2 (Q8BJ56; physiological direction left-to-right; by similarity); Pnpla3, 1-acylglycerol-3-phosphate O-acyltransferase Pnpla3 (Q91WW7; by similarity)
- Rattus norvegicus (Rat): Pnpla2, Patatin-like phospholipase domain-containing protein 2 (P0C548; physiological direction left-to-right; by similarity)

Literature: PMID:15364929
